Reaction catalysed:
- 8-oxo-dGDP + H2O = 8-oxo-dGMP + phosphate + H(+)
- 8-oxo-GDP + H2O = 8-oxo-GMP + phosphate + H(+)
Rhea reactions: 8-oxo-dGDP + H2O = 8-oxo-dGMP + phosphate + H(+) (RHEA:32063); 8-oxo-GDP + H2O = 8-oxo-GMP + phosphate + H(+) (RHEA:62356)
Cofactors recorded on its proteins: Mg(2+) (10), Mn(2+) (5)

Swiss-Prot proteins (10 in 7 organisms):
- Danio rerio (Zebrafish) (Brachydanio rerio): nudt18 (Q568Q0)
- Homo sapiens (Human): NUDT18 (Q6ZVK8), NUDT5 (Q9UKK9)
- Mus musculus (Mouse): Nudt18 (Q3U2V3), Nudt5 (Q9JKX6)
- Mycobacterium tuberculosis (strain ATCC 25618 / H37Rv): Rv1700 (I6X235)
- Mycolicibacterium smegmatis (strain ATCC 700084 / mc(2)155) (Mycobacterium smegmatis): mutT1 (A0QUZ2)
- Pongo abelii (Sumatran orangutan) (Pongo pygmaeus abelii): NUDT5 (Q5RCY2)
- Rattus norvegicus (Rat): Nudt18 (Q641Y7), Nudt5 (Q6AY63)

This is EC 3.6.1.58, 8-oxo-dGDP phosphatase.
Class: Hydrolases (EC 3.-.-.-) > Acting on acid anhydrides (EC 3.6.-.-) > In phosphorus-containing anhydrides (EC 3.6.1.-)
Comments:
- The enzyme catalyzes the hydrolysis of both 8-oxo-dGDP and 8-oxo-GDP thereby preventing translational errors caused by oxidative damage.
- The preferred in vivo substrate is not known.
- The enzyme does not degrade 8-oxo-dGTP and 8-oxo-GTP to the monophosphates (cf. EC 3.6.1.55).
- Ribonucleotide diphosphates and deoxyribonucleotide diphosphates are hydrolyzed with broad specificity.
- The bifunctional enzyme NUDT5 also hydrolyzes ADP-ribose to AMP and D-ribose 5-phosphate (cf. EC 3.6.1.13).
- The human enzyme NUDT18 also hydrolyzes 8-oxo-dADP and 2-hydroxy-dADP, the latter at a slower rate.
